# Kyanoviridae helicase
KEGG ortholog K26892

[Functional classification]
  KEGG Orthology (KO) > Not Included in Pathway or Brite > Unclassified: genetic information processing > Viral proteins
